ModelSEED biochemistry: EC 3.12.1

2 reactions.

rxn42152 | unnamed reaction | H2O + Oxidized Photinus luciferin + Donor-H2 <=> H+ + Thioglycolate + Acceptor + 2-cyano-6-hydroxybenzothiazole | EC 3.12.1.M1; MetaCyc RXN-18845; not balanced as written (CPDFORMERROR)
rxn01415 | Trithionate thiosulfohydrolase | H2O + Trithionate => Sulfate + H+ + H2S2O3 | EC 3.12.1.1; KEGG R01930; MetaCyc 3.12.1.1-RXN; Rhea 21884, 21885, 21886, 21887; also called trithionate hydrolase